Reaction: (7R,8S)-8-amino-7-(carboxyamino)nonanoate (MNXM1114753) + H(+) (MNXM1) + [Protein]-(S)-2-amino-6-oxohexanoate (MNXM730446) = CO2 (MNXM13) + (8S)-8-amino-7-oxononanoate (MNXM726864) + Protein lysine (MNXM729229)
Mass and charge balanced.
Compounds:
- (7R,8S)-8-amino-7-(carboxyamino)nonanoate (MNXM1114753; chebi:149470), C10H19N2O4, charge -1, SMILES C[C@H]([NH3+])[C@@H](CCCCCC(=O)[O-])NC(=O)[O-]
- H(+) (MNXM1; mnx:PROTON), H, charge 1, SMILES [H+]
- [Protein]-(S)-2-amino-6-oxohexanoate (MNXM730446; keggC:C03531), C7H10N2O3*2, charge 0, SMILES [*]NC(=O)[C@H](CCCC=O)NC([*])=O
- CO2 (MNXM13; chebi:16526), CO2, charge 0, SMILES O=C=O
- (8S)-8-amino-7-oxononanoate (MNXM726864; chebi:149468), C9H17NO3, charge 0, SMILES C[C@H]([NH3+])C(=O)CCCCCC(=O)[O-]
- Protein lysine (MNXM729229; keggC:C02188), C7H13N3O2*2, charge 0, SMILES [*]NC(=O)[C@H](CCCCN)NC([*])=O

The same reaction in each source database:
- KEGG: 8-Amino-7-oxononanoate + Protein lysine + CO2 <=> 8-Amino-7-(carboxyamino)nonanoate + [Protein]-(S)-2-amino-6-oxohexanoate
- KEGG: (8S)-8-Amino-7-oxononanoate + Protein lysine + CO2 <=> (7R,8S)-8-Amino-7-(carboxyamino)nonanoate + [Protein]-(S)-2-amino-6-oxohexanoate

Names: 8-amino-7-oxononanoate:[protein]-L-lysine aminotransferase (N-carboxylating); (8S)-8-amino-7-oxononanoate:[protein]-L-lysine aminotransferase (N-carboxylating); 8-amino-7-oxononanoate carboxylating dehydrogenase
EC numbers: 2.6.1.121 (8-amino-7-oxononanoate carboxylating dehydrogenase)
Source identifiers: KEGG R12935, KEGG R12948
MetaNetX MNXR199083
